MNXR134881: 3-methylbutanoyl-ACP:malonyl-[acyl-carrier-protein] C-acyltransferase (decarboxylating)

Reaction: 5-methyl-3-oxo-hexanoyl-ACP + CO2 + ACP = isovaleryl-ACP + Malonyl-acyl-carrierprotein-
Not balanced or not checked.
Compounds:
- 5-methyl-3-oxo-hexanoyl-ACP (MNXM10327; seedM:cpd11521)
- CO2 (MNXM13; chebi:16526), CO2, charge 0, SMILES O=C=O
- ACP (MNXM740696; seedM:cpd11493)
- isovaleryl-ACP (MNXM11926; seedM:cpd11520)
- Malonyl-acyl-carrierprotein- (MNXM731940; seedM:cpd11492)
EC numbers: 2.3.1.0

The same reaction in each source database:
- ModelSEED rxn05384 (3-methylbutanoyl-ACP:malonyl-[acyl-carrier-protein] C-acyltransferase (decarboxylating)): Malonyl-acyl-carrierprotein- + isovaleryl-ACP = CO2 + ACP + 5-methyl-3-oxo-hexanoyl-ACP
